[Protein]-S-sulfanyl-L-cysteine + Thioredoxin <=> Hydrogen sulfide + [Protein]-L-cysteine + Thioredoxin disulfide
KEGG reaction R12690

## Equation
[Protein]-S-sulfanyl-L-cysteine + Thioredoxin <=> Hydrogen sulfide + [Protein]-L-cysteine + Thioredoxin disulfide

## Compounds
* Hydrogen sulfide (C00283, H2S)
* Thioredoxin (C00342, C10H14N4O4S2R4)
* Thioredoxin disulfide (C00343, C10H12N4O4S2R4)
* [Protein]-L-cysteine (C02743, C4H6N2O2SR2)
* [Protein]-S-sulfanyl-L-cysteine (C21440, C4H6N2O2S2R2)

## Enzymes
* 3-mercaptopyruvate sulfurtransferase (EC 2.8.1.2)

## Comment
* the second step of two-step reaction (see R03105, R12689+R12690)
